Reaction: H(+) (MNXM1) + (2E,4Z,7E)-2-hydroxy-6-oxonona-2,4,7-trienedioate (MNXM726883) = (2E)-3-(2,3-dihydroxyphenyl)prop-2-enoate (MNXM726801) + O2 (MNXM735438)
Mass and charge balanced.

The same reaction in each source database:
- KEGG: trans-2,3-Dihydroxycinnamate + Oxygen <=> 2-Hydroxy-6-ketononatrienedioate

Names: (2E)-3-(2,3-dihydroxyphenyl)prop-2-enoate:oxygen 1,2-oxidoreductase (decyclizing); 3-carboxyethylcatechol 2,3-dioxygenase
EC numbers: 1.13.11.16 (3-carboxyethylcatechol 2,3-dioxygenase)
Source identifiers: KEGG R06788
MetaNetX MNXR151208
